Pathway figure: Nanomedicine in the Face of Parkinson’s Disease: From Drug Delivery Systems to Nanozymes
Paper: Nanomedicine in the Face of Parkinson’s Disease: From Drug Delivery Systems to Nanozymes. Francisco J. Padilla-Godínez, et al. Cells. 2022 Nov;11(21):3445. PMC9657131, F1

Caption: Neurophysiology of motor control (left) and proteostasis regulation (right) in healthy midbrain substantia nigra pars compacta dopaminergic neurons. In regular motor control, DA (synthesized from L-tyrosine) is encapsulated in synaptic vesicles by VMAT2. and then released to excite DA receptors D1R and D2R, thereby triggering the direct and indirect pathways of motor regulation, respectively. DA can spillover if not reuptaken by the neuron through the DAT. Free DA in the cytosol and the extracellular matrix can be oxidized by MAO-A into neurotoxic by-products. On the other hand, α-syn regulates the docking, fusion, and release of DA from synaptic vesicles are regulated. When the protein is misfolded, dopaminergic neurons eliminate it through the UPP or the ALP pathways. DA: dopamine; L-DOPA: levodopa; VMAT2: vesicular monoamine transporter 2; MAO-A: monoamine oxidase A; D1R: dopamine 1 receptor; D2R: dopamine 2 receptor; DAT: dopamine transporter; α-syn: alpha-synuclein; NAC: non-amyloidogenic component; Ub: ubiquitin; UPP: ubiquitin-proteasome pathway; ALP: autophagy-lysosomal pathway. Figure made in BioRender.com.
